SynGO synapse annotation of Arfgap3
GO-CAM causal activity model. Organism: Mus musculus.
Rationale: Results section: "ArfGAP3 is present at the photoreceptor synaptic ribbon complex" -Literal:"To define the relation between ArfGAP3 and synaptic ribbons, we performed double immunolabelings with rabbit polyclonal antibodies against ArfGAP3 and mouse monoclonal antibodies against RIBEYE(B)-domain/CtBP2 (Fig. 9). The ArfGAP3 immunosignals largely overlapped at the photoreceptor ribbon synapse with the RIBEYE immunosignals indicating that ArfGAP3 is strongly enriched at the synaptic ribbon complex (Fig. 9A,B).(...) To further corroborate these findings, we performed SR-SIM of thin retinal sections double immunolabeled with affinity-purified rabbit polyclonal antibodies against ArfGAP3 and mouse monoclonal antibodies against RIBEYE(B)/CtBP2 (Fig. 11). Also, SR-SIM analyses demonstrated a strong enrichment of the ArfGAP3 immunosignals at the synaptic ribbons (Fig. 11).". Experimental description: Materials and Methods section: "IMMUNOLABELING OF 0.5-MM-THICK RETINAL RESIN SECTIONS": -Literal: "Epon-embedded samples of mouse and bovine retinas were prepared as previously described (Wahl et al., 2013). From the tissue blocks, 0.5-μm-thick sections were cut with a Reichert ultramicrotome. Epon was removed as described previously (Wahl et al., 2013). Afterward, sections were incubated with the respective primary and secondary antibodies as described previously (Schmitz et al., 2000; Alpadi et al., 2008; Wahl et al., 2013)."

Annotated activities:
1. activity of Arfgap3 [PMID 24719103]
   occurs in: presynaptic active zone (part of photoreceptor ribbon synapse) [PMID 24719103]

Gene products: Arfgap3